Extracellular matrix organization

Organism: Homo sapiens
Source: Reactome R-HSA-1474244; GO: extracellular matrix organization (GO:0030198)

The extracellular matrix is a component of all mammalian tissues, a network consisting largely of the fibrous proteins collagen, elastin and associated-microfibrils, fibronectin and laminins embedded in a viscoelastic gel of anionic proteoglycan polymers. It performs many functions in addition to its structural role; as a major component of the cellular microenvironment it influences cell behaviours such as proliferation, adhesion and migration, and regulates cell differentiation and death (Hynes 2009).
ECM composition is highly heterogeneous and dynamic, being constantly remodeled (Frantz et al. 2010) and modulated, largely by matrix metalloproteinases (MMPs) and growth factors that bind to the ECM influencing the synthesis, crosslinking and degradation of ECM components (Hynes 2009). ECM remodeling is involved in the regulation of cell differentiation processes such as the establishment and maintenance of stem cell niches, branching morphogenesis, angiogenesis, bone remodeling, and wound repair. Redundant mechanisms modulate the expression and function of ECM modifying enzymes. Abnormal ECM dynamics can lead to deregulated cell proliferation and invasion, failure of cell death, and loss of cell differentiation, resulting in congenital defects and pathological processes including tissue fibrosis and cancer.
Collagen is the most abundant fibrous protein within the ECM constituting up to 30% of total protein in multicellular animals. Collagen provides tensile strength. It associates with elastic fibres, composed of elastin and fibrillin microfibrils, which give tissues the ability to recover after stretching. Other ECM proteins such as fibronectin, laminins, and matricellular proteins participate as connectors or linking proteins (Daley et al. 2008).
Chondroitin sulfate, dermatan sulfate and keratan sulfate proteoglycans are structural components associated with collagen fibrils (Scott & Haigh 1985; Scott & Orford 1981), serving to tether the fibril to the surrounding matrix. Decorin belongs to the small leucine-rich repeat proteoglycan family (SLRPs) which also includes biglycan, fibromodulin, lumican and asporin. All appear to be involved in collagen fibril formation and matrix assembly (Ameye & Young 2002).
ECM proteins such as osteonectin (SPARC), osteopontin and thrombospondins -1 and -2, collectively referred to as matricellular proteins (reviewed in Mosher & Adams 2012) appear to modulate cell-matrix interactions. In general they induce de-adhesion, characterized by disruption of focal adhesions and a reorganization of actin stress fibers (Bornstein 2009). Thrombospondin (TS)-1 and -2 bind MMP2. The resulting complex is endocytosed by the low-density lipoprotein receptor-related protein (LRP), clearing MMP2 from the ECM (Yang et al. 2001).
Osteopontin (SPP1, bone sialoprotein-1) interacts with collagen and fibronectin (Mukherjee et al. 1995). It also contains several cell adhesive domains that interact with integrins and CD44.
Aggrecan is the predominant ECM proteoglycan in cartilage (Hardingham & Fosang 1992). Its relatives include versican, neurocan and brevican (Iozzo 1998). In articular cartilage the major non-fibrous macromolecules are aggrecan, hyaluronan and hyaluronan and proteoglycan link protein 1 (HAPLN1). The high negative charge density of these molecules leads to the binding of large amounts of water (Bruckner 2006). Hyaluronan is bound by several large proteoglycans proteoglycans belonging to the hyalectan family that form high-molecular weight aggregates (Roughley 2006), accounting for the turgid nature of cartilage.
The most significant enzymes in ECM remodeling are the Matrix Metalloproteinase (MMP) and A disintegrin and metalloproteinase with thrombospondin motifs (ADAMTS) families (Cawston & Young 2010). Other notable ECM degrading enzymes include plasmin and cathepsin G. Many ECM proteinases are initially present as precursors, activated by proteolytic processing. MMP precursors include an amino prodomain which masks the catalytic Zn-binding motif (Page-McCawet al. 2007). This can be removed by other proteinases, often other MMPs. ECM proteinases can be inactivated by degradation, or blocked by inhibitors. Some of these inhibitors, including alpha2-macroglobulin, alpha1-proteinase inhibitor, and alpha1-chymotrypsin can inhibit a large variety of proteinases (Woessner & Nagase 2000). The tissue inhibitors of metalloproteinases (TIMPs) are potent MMP inhibitors (Brew & Nagase 2010).
Evidence (PubMed): 17318226, 22265890, 12213783, 11113133, 17136680, 7317031, 1740236, 12845610, 2935202, 9759499, 18216330, 20080133, 21123617, 19915869, 7785895, 19779848, 2373244, 21917992, 19965464

Contains the pathways:
- ECM proteoglycans
- Invadopodia formation
- Collagen formation
- Fibronectin matrix formation
- Degradation of the extracellular matrix
- Elastic fibre formation
- Laminin interactions
- Non-integrin membrane-ECM interactions
- Integrin cell surface interactions

Genes (sub-pathways included) (311): 6591, A2M, ACAN, ACTN1, ADAM10, ADAM12, ADAM15, ADAM17, ADAM19, ADAM8, ADAM9, ADAMTS1, ADAMTS14, ADAMTS16, ADAMTS18, ADAMTS2, ADAMTS3, ADAMTS4, ADAMTS5, ADAMTS8, ADAMTS9, AGRN, ASPN, BCAN, BGN, BMP1, BMP10, BMP2, BMP4, BMP7, BSG, CAPN1, CAPN10, CAPN11, CAPN12, CAPN13, CAPN14, CAPN15, CAPN2, CAPN3, CAPN5, CAPN6, CAPN7, CAPN8, CAPN9, CAPNS1, CAPNS2, CASK, CASP3, CAST, CD151, CD44, CD47, CDH1, CEACAM1, CEACAM6, CEACAM8, CMA1, COL10A1, COL11A1, COL11A2, COL12A1, COL13A1, COL14A1, COL15A1, COL16A1, COL17A1, COL18A1, COL19A1, COL1A1, COL1A2, COL20A1, COL21A1, COL22A1, COL23A1, COL24A1, COL25A1, COL26A1, COL27A1, COL28A1, COL2A1, COL3A1, COL4A1, COL4A2, COL4A3, COL4A4, COL4A5, COL4A6, COL5A1, COL5A2, COL5A3, COL6A1, COL6A2, COL6A3, COL6A5, COL6A6, COL7A1, COL8A1, COL8A2, COL9A1, COL9A2, COL9A3, COLGALT1, COLGALT2, COMP, CRTAP, CTRB1, CTRB2, CTSB, CTSD, CTSG, CTSK, CTSL, CTSS, CTSV, DAG1, DCN, DDR1, DDR2, DMD, DMP1, DRP2, DSPP, DST, DTNA, DTNB, EFEMP1, EFEMP2, ELANE, ELN, F11R, FBLN1, FBLN2, FBLN5, FBN1, FBN2, FBN3, FGA, FGB, FGF2, FGG, FMOD, FN1, FURIN, GDF5, HAPLN1, HSPG2, HTRA1, IBSP, ICAM1, ICAM2, ICAM3, ICAM4, ICAM5, ITGA1, ITGA10, ITGA11, ITGA2, ITGA2B, ITGA3, ITGA4, ITGA5, ITGA6, ITGA7, ITGA8, ITGA9, ITGAD, ITGAE, ITGAL, ITGAM, ITGAV, ITGAX, ITGB1, ITGB2, ITGB3, ITGB4, ITGB5, ITGB6, ITGB7, ITGB8, JAM2, JAM3, KDR, KLK2, KLK7, KLKB1, LAMA1, LAMA2, LAMA3, LAMA4, LAMA5, LAMB1, LAMB2, LAMB3, LAMC1, LAMC2, LAMC3, LOX, LOXL1, LOXL2, LOXL3, LOXL4, LRP4, LTBP1, LTBP2, LTBP3, LTBP4, LUM, MADCAM1, MATN1, MATN3, MATN4, MFAP2, MFAP3, MFAP4, MFAP5, MMP1, MMP10, MMP11, MMP12, MMP13, MMP14, MMP15, MMP16, MMP17, MMP19, MMP2, MMP20, MMP24, MMP25, MMP3, MMP7, MMP8, MMP9, MUSK, NCAM1, NCAN, NCSTN, NID1, NID2, NRXN1, NTN4, OPTC, P3H1, P3H2, P3H3, P4HA1, P4HA2, P4HA3, P4HB, PCOLCE, PCOLCE2, PDGFA, PDGFB, PECAM1, PHYKPL, PLEC, PLG, PLOD1, PLOD2, PLOD3, PPIB, PRKCA, PRSS1, PRSS2, PSEN1, PTPRS, PXDN, SCUBE1, SCUBE3, SDC1, SDC2, SDC3, SDC4, SERPINE1, SERPINH1, SGCA, SGCB, SGCD, SGCE, SGCG, SGCZ, SH3PXD2A, SNTA1, SNTB1, SNTB2, SNTG2, SPARC, SPOCK3, SPP1, SSPN, TGFB1, TGFB2, TGFB3, THBS1, TIMP1, TIMP2, TLL1, TLL2, TMPRSS6, TNC, TNN, TNR, TNXB, TPSAB1, TRAPPC4, TTR, UTRN, VCAM1, VCAN, VTN